The Caudoviricetes Holin (CVH) Family (TC 1.E.69)

Transporter Classification Database family. Class 1: Channels/Pores; subclass 1.E: Holins.

The Caudoviricetes Holin (CVH) Family

This family includes several homologs of small proteins with two C-terminal TMSs. They seem to be of various lengths. Their function as a holin seems not to be well established.